# HBB
Type: protein
Organism: Homo sapiens
Identifier: P68871
Protein name: Hemoglobin subunit beta

Curated causal relations that act on it:
ACVR1B (Activin receptor type-1B) stabilizes HBB (indirect).
  Evidence (PMID 2920215; Homo sapiens; Regulation): Activin, also named FSH-releasing protein, was previously shown to induce hemoglobin accumulation in K562 cells and potentiate the proliferation and differentiation of CFU-E in human bone marrow cultures.

ARSA (Arylsulfatase A) up-regulates the activity of HBB by acetylation.
  Evidence (PMID 237937; Homo sapiens; Regulation): ASA acetylates hemoglobin. Purified acetylated hemoglobin had a slightly increased oxygen affinity and decreased heme-heme interaction.

heme (small molecule) up-regulates the activity of HBB by chemical activation.
  Evidence (PMID 26557657; Homo sapiens): Heme is a prosthetic group comprising ferrous iron (Fe2+) and protoporphyrin IX and is an essential cofactor in various biological processes such as oxygen transport (hemoglobin) and storage (myoglobin) and electron transfer (respiratory cytochromes) in addition to its role as a structural component of hemoproteins.

NCL (Nucleolin) increases the expression of HBB by post transcriptional regulation.
  Evidence (PMID 16508016; Homo sapiens; Regulation): Nucleolin binds human β-globin mRNA. A Nucleolin-Binding 3′ Untranslated Region Element Stabilizes β-Globin mRNA In Vivo

EGF (Pro-epidermal growth factor) increases the expression of HBB by transcriptional regulation (indirect).
  Evidence (PMID 9168989; Mus musculus; Regulation): We describe the roles of Stat5 and of these tyrosine residues in the EPOR in the erythroid differentiation of murine hematopoietic cell line SKT6 which produces hemoglobin in response to EPO. Chimeric receptors carrying the extracellular domain of the EGF receptor and the intracellular domain of the EPOR were introduced into SKT6 cells. Like EPO, EGF equally activated Stat5 and induced hemoglobin.

EHMT2 (Histone-lysine N-methyltransferase EHMT2) increases the expression of HBB by transcriptional regulation (indirect).
  Evidence (PMID 19822740; Homo sapiens; Regulation of transcription): G9a activation of the βmaj globin gene was shown to be independent of G9a MT activity.

EPAS1 (Endothelial PAS domain-containing protein 1) increases the expression of HBB by transcriptional regulation (indirect).
  Evidence (PMID 20534544; Homo sapiens; Regulation): We used genomic and candidate gene approaches to search for evidence of such genetic selection. First, a genome-wide allelic differentiation scan (GWADS) comparing indigenous highlanders of the Tibetan Plateau (3,200-3,500 m) with closely related lowland Han revealed a genome-wide significant divergence across eight SNPs located near EPAS1. This gene encodes the transcription factor HIF2alpha, which stimulates production of red blood cells and thus increases the concentration of hemoglobin in blood.

EPO (Erythropoietin) increases the expression of HBB by transcriptional regulation (indirect).
  Evidence (PMID 9168989; Mus musculus, hematopoietic cell; Regulation): We describe the roles of Stat5 and of these tyrosine residues in the EPOR in the erythroid differentiation of murine hematopoietic cell line SKT6 which produces hemoglobin in response to EPO. Chimeric receptors carrying the extracellular domain of the EGF receptor and the intracellular domain of the EPOR were introduced into SKT6 cells. Like EPO, EGF equally activated Stat5 and induced hemoglobin.

ETV6 (Transcription factor ETV6) increases the expression of HBB by transcriptional regulation (indirect).
  Evidence (PMID 15958056; Homo sapiens; Regulation of expression): Upon erythropoietin exposure, overexpressed TEL stimulated hemoglobin synthesis

HLTF (DNA-dependent ATPase/E3 ubiquitin-protein ligase HLTF) increases the expression of HBB by transcriptional regulation (indirect).
  Evidence (PMID 11756191; Homo sapiens, K-562 cell; Regulation of transcription): DNA-dependent adenosine triphosphatase (helicaselike transcription factor) activates beta-globin transcription in K562 cells. Overexpression of HLTF in K562 cells does not affect the endogenous levels of gamma- and epsilon-globin message, but it markedly activates beta-globin transcription.

KLF1 (Krueppel-like factor 1) increases the expression of HBB by transcriptional regulation (indirect).
  Evidence (PMID 9707565; Homo sapiens, erythroid cell; Regulation): EKLF is an acetylated transcription factor, and that it interacts in vivo with CBP, p300, and P/CAF. However, its interactions with these histone acetyltransferases are not equivalent, as CBP and p300, but not P/CAF, utilize EKLF as a substrate for in vitro acetylation within its trans-activation region. The functional effects of these interactions are that CBP and p300, but not P/CAF, enhance EKLF's transcriptional activation of the beta-globin promoter in erythroid cells.

MAPK11 (Mitogen-activated protein kinase 11) increases the expression of HBB by transcriptional regulation (indirect).
  Evidence (PMID 20162623; Homo sapiens; Indirect:regulation): Our results demonstrate that activin A induced Hb synthesis and promoter activation of the specific erythroid gene, ζ-globin, through p38α and p38β isoforms and their activator, MKK6 (mitogen-activated protein kinase kinase 6).

MAPK14 (Mitogen-activated protein kinase 14) increases the expression of HBB by transcriptional regulation (indirect).
  Evidence (PMID 20162623; Homo sapiens; Indirect:regulation): Our results demonstrate that activin A induced Hb synthesis and promoter activation of the specific erythroid gene, ζ-globin, through p38α and p38β isoforms and their activator, MKK6 (mitogen-activated protein kinase kinase 6).

NFE2 (Transcription factor NF-E2 45 kDa subunit) increases the expression of HBB by transcriptional regulation (indirect).
  Evidence (PMID 16287851; Mus musculus, erythroleukemia cell; Regulation of expression): NF-E2 is a transcription activator for the regulation of a number of erythroid- and megakaryocytic lineage-specific genes. Here we present evidence that the large subunit of mammalian NF-E2, p45, is sumoylated in vivo in human erythroid K562 cells. we demonstrated by stable transfection assay that only the wild-type p45, but not its mutant form p45 (K368R), could efficiently rescue β-globin gene expression in the p45-null, erythroid cell line CB3. These data together point to a model of mammalian β-like globin gene activation by sumoylated p45/NF-E2 in erythroid cells.

STAT5A (Signal transducer and activator of transcription 5A) increases the expression of HBB by transcriptional regulation (indirect).
  Evidence (PMID 9168989; Mus musculus, hematopoietic cell; Regulation): We describe the roles of Stat5 and of these tyrosine residues in the EPOR in the erythroid differentiation of murine hematopoietic cell line SKT6 which produces hemoglobin in response to EPO. Chimeric receptors carrying the extracellular domain of the EGF receptor and the intracellular domain of the EPOR were introduced into SKT6 cells. Like EPO, EGF equally activated Stat5 and induced hemoglobin.

TGFB1 (Transforming growth factor beta-1 proprotein) increases the expression of HBB by transcriptional regulation (indirect).
  Evidence (PMID 8142649; Homo sapiens; Regulation): Basic fibroblast growth factor (bFGF) and transforming growth factor-beta 1 (TGF-beta) have both been shown to act on hematopoietic progenitor cells. bFGF antagonized the TGF-beta-mediated induction of hemoglobin in a dose-dependent manner, with 0.1 ng/mL bFGF inhibiting hemoglobin induction by 40% and 10 ng/mL bFGF completely abrogating hemoglobin production.

HPX (Hemopexin) down-regulates the activity of HBB (indirect).
  Evidence (PMID 20617898; Homo sapiens; Regulation): The endogenous molecule hemoglobin and its derivative heme are often released into tissue compartments where there is infection in the presence of degrading blood. We found that hemoglobin synergizes with multiple TLR agonists to induce high levels of tumor necrosis factor and interleukin-6 from macrophages and that this synergy is independent of TLR4 and MyD88. In contrast, heme synergized with some but not all TLR agonists studied. Furthermore, the synergy of both hemoglobin and heme with lipopolysaccharide was suppressed by hemopexin, a plasma heme-binding protein.

HP (Haptoglobin) down-regulates the quantity of HBB by binding.
  Evidence (PMID 9315856; Homo sapiens; Regulation of binding): Haptoglobin forms a complex of extremely high affinity with Hb via a well-characterized globin site. Our results show that upon Hb-haptoglobin binding, the globin radical, loses its ability to be terminated by forming globin dimers.

EIF2AK1 (Eukaryotic translation initiation factor 2-alpha kinase 1) represses the expression of HBB by transcriptional regulation (indirect).
  Evidence (PMID 19946423; Homo sapiens; Regulation of expression): Translation of α- and β-globin is tightly controlled by eIF2 and downregulated by HRI.

FGF2 (Fibroblast growth factor 2) represses the expression of HBB by transcriptional regulation (indirect).
  Evidence (PMID 8142649; Homo sapiens; Regulation): Basic fibroblast growth factor (bFGF) and transforming growth factor-beta 1 (TGF-beta) have both been shown to act on hematopoietic progenitor cells. bFGF antagonized the TGF-beta-mediated induction of hemoglobin in a dose-dependent manner, with 0.1 ng/mL bFGF inhibiting hemoglobin induction by 40% and 10 ng/mL bFGF completely abrogating hemoglobin production.

KLF8 (Krueppel-like factor 8) represses the expression of HBB by transcriptional regulation.
  Evidence (PMID 10756197; Mus musculus, NIH-3T3 cell): These results establish KLF8 as a CACCC-box binding protein that associates with CtBP and represses transcription.

MIF (Macrophage migration inhibitory factor) represses the expression of HBB by transcriptional regulation (indirect).
  Evidence (PMID 16636133; Homo sapiens; Regulation of expression): MIF inhibits cytodifferentiation and hemoglobin synthesis of MEL cells.